Reactome FI network
In silico pathway analysis based on chromosomal instability in breast cancer patients. Akeen Kour, et al. BMC Med Genomics. 2020;13:168. PMC7653868, Fig. 1

Reactome FI network. *Genes in red font represent the linker genes

Possible Homo sapiens genes, matched automatically to the figure's text: SDHD, TRAP1, ACLY, PFKFB4, AKAP12, SETD2, NR3C2, LIMD1, EP300, LATS1, NLRC4, EIF2AK2, SLIT3, FHL1, CDC6, RARA, TIAM1, SIAH2, ESR1, ARHGEF12, HDAC3, RHOBTB1, NGFR, RGS17, MST1, PLCG1, CUX1, EML4, STRN, ALK, UBC, ANKHD1, KPNB1, YBX1, PCLAF, BIRC6, DDX5, RNF11, VDAC1, ETV4, NMT1, JUN, SP1, HRAS, FYN, MSN, SHC1, S100A10, RHOA, PTK2, PBRM1, DAPK2, PRKCD, ARNT, BRCA1, NCOA1, GAST, IGF2BP1, THBS2, MLF1, XYLT2, MAP4, BAP1
